Mre11a: innate immunity interactions
Curated in InnateDB. Organism: Mus musculus.

Nbn, Mre11a, Rpa1 and Atr physically associate with Parp1 (physical association). chromatin immunoprecipitation assay, fibroblast, embryonic fibroblast cell line, PMID 22246237